ROMO1: pathway-derived functional interactions
Reactome functional interaction network. Organism: Homo sapiens.

ROMO1 is acted on by [expression control] BCL3.